Decreased testosterone by the fetal Leydig cells, Increased COUP-TFII in fetal Leydig cells
Key event 655, AOP-Wiki

Level of organisation: Cellular
Component: process receptor transactivation (GO:0035624), object COUP transcription factor 2 (PR:000011405), action increased

Part of:
- Modulation of Adult Leydig Cell Function Subsequent Glucocorticoid Activation in the Fetal Testis (AOP 66, as key event)
- Modulation of Adult Leydig Cell Function Subsequent to Estradiaol Activation in the Fetal Testis (AOP 67, as key event)
- Modulation of Adult Leydig Cell Function Subsequent to Alterations in the Fetal Testis Protome (AOP 68, as key event)
- Modulation of Adult Leydig Cell Function Subsequent to Hypermethylation in the Fetal Testis (AOP 74, as key event)